Explore the Potential Ingredients for Detoxification of Honey-Fired Licorice (ZGC) Based on the Metabolic Profile by UPLC-Q-TOF-MS
Explore the Potential Ingredients for Detoxification of Honey-Fired Licorice (ZGC) Based on the Metabolic Profile by UPLC-Q-TOF-MS. Yinjie Wang, et al. Front Chem. 2022;10:924685. PMC9335949, F7

The “compound-target-signaling pathway” network. The yellow, orange, green and purple represented prototypes, phase Ⅰ metabolites, the corresponding key targets and signaling pathways, respectively.

Automatic matches of the figure's words to Homo sapiens gene names (unchecked): GSTM2, GSTM1, GSTT2, CYP1B1, GSTA1, CYP19A1, CYP2C9, GSR, GSTP1
Automatic matches of the figure's words to Mus musculus gene names (unchecked): Gstm2, Gstm1, Gstt2, Cyp1b1, Gsta1, Cyp19a1, Gsr, Gstp1
